Organism: Homo sapiens

Complexes listed under this subunit:
[this subunit] x2 [PDB; PDB:3lf5]

Subunit: CYB5R4